Reaction: chlorophyllide-a,NADPH:oxygen 7(1)-oxidoreductase (hydroxylating)
KEGG reaction R08203

[Equation]
Chlorophyllide + Oxygen + NADPH + H+ <=> 7(1)-Hydroxychlorophyllide a + H2O + NADP+

[Compounds]
H2O (C00001, H2O)
NADPH (C00005, C21H30N7O17P3)
NADP+ (C00006, C21H29N7O17P3)
Oxygen (C00007, O2)
H+ (C00080, H)
Chlorophyllide (C02139, C35H34MgN4O5)
7(1)-Hydroxychlorophyllide a (C16540, C35H34MgN4O6)

[Substrate-product pairs]
NADPH / NADP+ (RC00001)
Chlorophyllide / 7(1)-Hydroxychlorophyllide a (RC00269)

[Pathways]
Porphyrin metabolism (map00860)
Metabolic pathways (map01100)
Biosynthesis of secondary metabolites (map01110)

[Enzymes]
1.13.12.15 3,4-dihydroxyphenylalanine oxidative deaminase (EC 1.14.13.122)

[Orthologs]
chlorophyllide a oxygenase (CAO, K13600): Arabidopsis CH1

[Comment]
the first step of two-step reaction (see R10080, R08203+R08204)

[Cross-references]
RHEA: 22679
